urate-3-ribonucleoside:phosphate D-ribosyltransferase
KEGG reaction R02646

## Equation
Urate-3-ribonucleoside + Orthophosphate <=> Urate + alpha-D-Ribose 1-phosphate

## Compounds
* Orthophosphate (C00009, H3PO4)
* Urate (C00366, C5H4N4O3)
* alpha-D-Ribose 1-phosphate (C00620, C5H11O8P)
* Urate-3-ribonucleoside (C05513, C10H12N4O7)

## Substrate-product pairs
* Urate / Urate-3-ribonucleoside (RC00611)

## Pathways
* Purine metabolism (map00230)
* Metabolic pathways (map01100)

## Enzymes
* urate-ribonucleoside phosphorylase (EC 2.4.2.16)

## Cross-references
* RHEA: 13912
